Type: complex
Organism: Homo sapiens

Targets:
- [this complex] stabilizes CDC20 by binding. PMID 36185250
- [this complex] stabilizes KRAS by binding. PMID 36185250
- [this complex] stabilizes MYC by binding. PMID 36185250
- [this complex] stabilizes STAT3 by binding. PMID 36185250
- [this complex] stabilizes Tubulin (protein family) by binding. PMID 36185250

Regulator: TRiC
Identifier: SIGNOR-C539
Members: TCP1, CCT6A, CCT5, CCT3, CCT8, CCT4, CCT2, CCT7